Curated chemical-gene interactions, Comparative Toxicogenomics Database
Organism: Rattus norvegicus

The compound results in decreased activity of protein:
- Scn2a (PMID 26817840)

Compound: Conotoxins (MeSH D020916)
